nod2 (ZFIN:ZDB-GENE-061108-4)
Organism: Danio rerio
Type: Gene Ontology causal activity model

Annotated activities:
- nod2 has CARD domain binding [PMID 26079944]
- nod2 acts causally upstream of or within defense response to virus [PMID 27235368]
- nod2 acts causally upstream of or within regulation of DNA-templated transcription [PMID 27235368]
- nod2 acts causally upstream of or within response to bacterium [PMID 27235368]
- nod2 acts causally upstream of or within defense response to bacterium [PMID 21729873]
- nod2 has protein binding; input rigi [PMID 27235368]
- nod2 has protein binding; input ifih1 [PMID 27235368]
Other statements:
- nod2 (located in cytoplasm) [PMID 27235368]